Wnt-5a ligand activates Wnt/Ca2+pathway and induces mitochondrial dynamics in post-synaptic regions
Wnt-5a Ligand Modulates Mitochondrial Fission-Fusion in Rat Hippocampal Neurons. Juan A. Godoy, et al. J Biol Chem. 2014 Dec 26;289(52):36179-36193. PMC4276881, FIGURE 8

Wnt-5a ligand activates Wnt/Ca2+pathway and induces mitochondrial dynamics in post-synaptic regions. The synaptic architecture of the post-synaptic region is important for synaptic transmission; remodeling modifications and signaling pathways are fundamental for synaptic transmission and plasticity, and therefore the synaptic processes require an amount of energy. A, activation of the noncanonical Wnt signaling pathway through Wnt-5a ligand results in the release of intracellular calcium with the consequent activation of kinases (CaMKII and PKC) and phosphatases (calcineurin), calcium-dependent, followed by the modulation (phosphorylation-dephosphorylation steps) of Drp-1 protein and its accumulation on mitochondria, initiating the processes of mitochondrial fission and mobilization to sites of energy demand. B, increased mitochondrial dynamics involve fission-fusion process and mobilization of mitochondria to the dendritic spines in the post-synaptic region. The normal function of mitochondria ensure adequate energy levels for different cell processes, such as postsynaptic transduction. Wnt-5a has proven to be able to activate the Wnt/Ca2+pathway in the post-synaptic terminals of the CA1 region in rat hippocampus, and this activation appears now to be linked with an increased mitochondrial fission event plus the mobilization of small mitochondria to the required dendritic spine sites.

Possible Homo sapiens genes, matched automatically to the figure's text: WNT4, WNT1, WNT2, WNT3, WNT10A, WNT16, PRKCH, WNT3A, PRKD3, WNT5A, WNT2B, WNT10B, WNT7A, WNT6, WNT5B, PRKCI, WNT9B, PRKCG, WNT11, WNT8B, WNT9A, PRKCQ, PRKCZ, PRKCE, PRKCB, PRKCA, WNT8A, WNT7B, PRKCD
